EAF1: innate immunity interactions
Curated in InnateDB. Organism: Homo sapiens.

- AES interacts with EAF1 (physical association). two hybrid, PMID 25416956